Possible Homo sapiens genes, matched automatically to the figure's text: DOCK8, MOB1B, MOB1A, CD4, MST1, RAC1, FOXO3, FOXO1, F3, FOXP3, STAT3

Caption: The Hippo pathway is involved in T cell development. In the thymus, MST1/2 are more expressed in single-positive (SP) thymocytes than in double-positive (DP) thymocytes in the thymus. NDR1/2 regulate the egress of naive T cells from the thymus and migration to the periphery. MST1/2 regulates T cell migration by activating MOB1A/B, which is required for the activation of the guanyl nucleotide exchanger Dock8, and by promoting LFA-1 clustering through direct interaction with the small GTPase Rap1-binding effector protein RAPL. MST1/2 also enhances regulatory T (Treg) cell differentiation by stabilizing FOXO1/3 or attenuating TCR-stimulated AKT activity. TAZ suppresses Treg differentiation by inhibiting FOXP3 via the TAZ-RORγt complex. TAZ stimulates Th17 cell differentiation through a complex with RORγt. MST1/2 in dendritic cells affect Th17 cells differentiations by inhibiting p38MAPK-MK2/MSK1-CREB signaling, which is implicated in IL-6 production
Paper: Emerging role of Hippo pathway in the regulation of hematopoiesis. Inyoung Kim, et al. BMB Rep. 2023 Aug 31;56(8). PMC10471462, F2
Pathway figure: Hippo pathway is involved in T cell development
